Causal activity model. Organism: Homo sapiens.

1. acetylcholine-gated monoatomic cation-selective channel activity, enabled by CHRNA9 [sequence similarity: GO_REF:0000024]
   calcium(2+) (located in cytoplasm) => calcium(2+) (located in cytoplasm) [GO_REF:0000024]
   occurs in: plasma membrane (part of cochlea auditory hair cell) [PMID 25282151]
   part of: acetylcholine receptor signaling pathway [PMID 11752216]
   small-molecule activator (+): acetylcholine

Gene products: CHRNA9

Model: CHRNA9 nAChR calcium channel activity. (Human)